Overall organization of mitotic exit control
Mitotic Exit and Separation of Mother and Daughter Cells. Eric L. Weiss. Genetics. 2012 Dec;192(4):1165-1202. PMC3512134, F6

Overall organization of mitotic exit control. Mitotic exit is controlled by a series of systems that both activate (green pointed arrows) and inhibit (red block arrows) one another as cells pass from M into G1 phase. The temporal sequence in which the systems function during mitotic exit is ordered from top to bottom. A recurring theme is that a regulator will activate a downstream process that ultimately antagonizes the activator. For example, mitotic cyclin–Cdk1 promotes APCCdc20 function and the FEAR pathway, which both then oppose M-phase CDK function. The large-scale processes occurring sequentially during mitotic exit are shown in blue boxes on the right, connected by dashed lines to the regulatory systems that promote them.

Automatic matches of the figure's words to Homo sapiens gene names (unchecked): APC, CDC20, CDH1
